Pde3b (MGI:MGI:1333863)
GO-CAM causal activity model. Organism: Mus musculus.

Annotated activities:
- Pde3b acts causally upstream of or within regulation of insulin secretion [direct assay: PMID 14736883]
- Pde3b acts causally upstream of or within endocrine pancreas development [direct assay: PMID 14736883]
- Pde3b acts causally upstream of or within glucose homeostasis [direct assay: PMID 14736883]